PcpA biosynthetic gene cluster from Pleurocapsa sp. PCC 7327 (MIBiG BGC0001733)

Organism: Pleurocapsa sp. PCC 7327 (NCBI taxon 118163)
Biosynthetic class: ribosomal, RiPP
Locus: NC_019689.1, positions 1517859-1525928
Annotation: completeness unknown, quality questionable.

Compounds
- PcpA

Genes, in cluster order
- dapF (PLE7327_RS06800, WP_015143115.1; 281 aa, + strand): diaminopimelate epimerase. EC 5.1.1.7
- pcpA (PLE7327_RS06805, WP_015143116.1; 144 aa, + strand): Nif11-like leader peptide family natural product precursor. predicted role: biosynthetic; domains TIGR03798
- pcpX (PLE7327_RS06810, WP_015143117.1; 420 aa, + strand): nif11-class peptide radical SAM maturase 3. predicted role: biosynthetic; domains TIGR04103, Fer4_12, PF04055, TIGR04085, SPASM
- pcpY (PLE7327_RS24760, WP_015143118.1; 54 aa, + strand): hypothetical protein. predicted role: biosynthetic; domains PlpY_RRE
- PLE7327_RS06815 (WP_015143119.1; 1032 aa, - strand): efflux RND transporter permease subunit. predicted role: transport
- PLE7327_RS06820 (WP_015143120.1; 528 aa, - strand): efflux RND transporter periplasmic adaptor subunit. predicted role: transport

References: PMID 29449488